Beta oxidation of branched-chain fatty acids (mitochondrial) in Homo sapiens
Subsystem of Human-GEM, a genome-scale metabolic model of Homo sapiens. It holds 13 reactions and 10 genes.

reaction | equation | compartment | EC | gene rule | PMID
medium-chain acyl-CoA dehydrogenase (4(R),8-dimethyl-nonanoyl-CoA) | 4(R),8-dimethyl-nonanoyl-CoA + FAD → 4(R),8-dimethyl-trans-2-nonenoyl-CoA + FADH2 | mitochondria | 1.3.8.7, 1.3.8.8 | ACADL or ACADM | 10407780, 9819701, 9469587
enoyl-CoA hydratase (4(R),8-dimethyl-trans-2-nonenoyl-CoA) | 4(R),8-dimethyl-trans-2-nonenoyl-CoA + H2O → 3(S)-hydroxy-4(R),8-dimethyl-nonanoyl-CoA | mitochondria | 4.2.1.17 | HADHA or ECHS1 | 10407780, 9819701, 9469587
3-hydroxyacyl-CoA dehydrogenase (3(S)-hydroxy-4(R),8-dimethyl-nonanoyl-CoA) | 3(S)-hydroxy-4(R),8-dimethyl-nonanoyl-CoA + NAD+ → 3-oxo-4(R),8-dimethyl-nonanoyl-CoA + H+ + NADH | mitochondria | 1.1.1.35, 1.1.1.211 | (HADHA and HADHB) or HADH or HSD17B10 | 10407780, 9819701, 9469587
acetyl-CoA C-acyltransferase (3-oxo-4(R),8-dimethyl-nonanoyl-CoA) | 3-oxo-4(R),8-dimethyl-nonanoyl-CoA + CoA → 2(R),6-dimethyl-heptanoyl-CoA + acetyl-CoA | mitochondria | 2.3.1.16, 1.1.1.211 | (HADHA and HADHB) or ACAA2 | 10407780, 9819701, 9469587
alpha-methylacyl-CoA racemase (2(R),6-dimethyl-heptanoyl-CoA) | 2(R),6-dimethyl-heptanoyl-CoA → 2(S),6-dimethyl-heptanoyl-CoA | mitochondria | 5.1.99.4 | AMACR | 10407780, 9819701, 9469587
medium-chain acyl-CoA dehydrogenase (2(S),6-dimethyl-heptanoyl-CoA) | 2(S),6-dimethyl-heptanoyl-CoA + FAD → 2,6-dimethyl-trans-2-heptenoyl-CoA + FADH2 | mitochondria | 1.3.8.7, 1.3.8.8 | ACADL or ACADM | 10407780, 9819701, 9469587
enoyl-CoA hydratase (2,6-dimethyl-trans-2-heptenoyl-CoA) | 2,6-dimethyl-trans-2-heptenoyl-CoA + H2O → 3(S)-hydroxy-2(S),6-dimethyl-heptanoyl-CoA | mitochondria | 4.2.1.17 | HADHA or ECHS1 | 9469587, 10407780, 9819701
3-hydroxyacyl-CoA dehydrogenase (3(S)-hydroxy-2(S),6-dimethyl-heptanoyl-CoA) | 3(S)-hydroxy-2(S),6-dimethyl-heptanoyl-CoA + NAD+ → 3-oxo-(2S)-methylisocapryloyl-CoA + H+ + NADH | mitochondria | 1.1.1.35, 1.1.1.211 | (HADHA and HADHB) or HADH or HSD17B10 | 10407780, 9819701, 9469587
acetyl-CoA C-acyltransferase (3-oxo-(2S)-methylisocapryloyl-CoA) | 3-oxo-(2S)-methylisocapryloyl-CoA + CoA → 4-methyl-pentanoyl-CoA + propanoyl-CoA | mitochondria | 2.3.1.16, 1.1.1.211 | ACAT1 | 10407780, 9819701, 9469587
medium-chain acyl-CoA dehydrogenase (4-methyl-pentanoyl-CoA) | 4-methyl-pentanoyl-CoA + FAD → 4-methyl-trans-2-pentenoyl-CoA + FADH2 | mitochondria | 1.3.8.7, 1.3.8.8 | ACADL or ACADM | 9469587, 9819701, 10407780
enoyl-CoA hydratase, short chain (4-methyl-trans-2-pentenoyl-CoA) | 4-methyl-trans-2-pentenoyl-CoA + H2O → 3(S)-hydroxy-4-methyl-pentanoyl-CoA | mitochondria | 4.2.1.17 | ECHS1 | 10407780, 9819701, 9469587
3-hydroxyacyl-CoA dehydrogenase (3(S)-hydroxy-4-methyl-pentanoyl-CoA) | 3(S)-hydroxy-4-methyl-pentanoyl-CoA + NAD+ → 3-oxo-4-methyl-pentanoyl-CoA + H+ + NADH | mitochondria | 1.1.1.35, 1.1.1.211 | (HADHA and HADHB) or HADH or HSD17B10 | 10407780, 9819701, 9469587
acetyl-CoA C-acyltransferase (3-oxo-4-methyl-pentanoyl-CoA) | 3-oxo-4-methyl-pentanoyl-CoA + CoA → acetyl-CoA + isobutyryl-CoA | mitochondria | 2.3.1.16, 1.1.1.211 | (HADHA and HADHB) or ACAA2 | 10407780, 9819701, 9469587